Possible Homo sapiens genes, matched automatically to the figure's text: GFAP, RBFOX1, KIF26B, SST, PVALB, RELN, KLF4, ATP8B1

Caption: A functional model of resilience. Our model proposes that cognitive resilience is driven by the maintenance of the excitatory/inhibitory neuronal balance (dark green), sustained by resilient excitatory neurons expressing MEF2C and ATP8B1. These neurons engage in resilience-relevant signaling pathways, including neurotrophin (BDNF-NTRK2), modulated by the downregulation of LINGO1, and angiopoietin (ANGPT2-TEK). Protein folding and degradation processes are reorganized in resilience, with increased expression of Hsp40, Hsp70, and Hsp110 in excitatory neurons and downregulation of Hsp90, enhancing the degradation of pathological tau (mint green). SST+ inhibitory neurons, typically vulnerable in AD, are preserved in resilience, including subpopulations expressing RBFOX1 and KIF26B (blue), contributing to the balance of neuronal excitation. Additionally, SST release from these neurons promotes the degradation and clearance of pathological Aβ. In terms of glial response, resilience shows astrogliosis marked by increased GFAP in astrocytes (red), a feature shared with AD. However, it contrasts with AD by exhibiting a reduction or absence of microglial activation, characterized by decreased KLF4 expression, leading to reduced neuroinflammation (pink). Figure created with BioRender.com
Paper: Molecular hallmarks of excitatory and inhibitory neuronal resilience to Alzheimer’s disease. Isabel Castanho, et al. Mol Neurodegener. 2025;20(NA). PMC12487324, F5
Pathway figure: Functional model of resilience
